Betaine biosynthesis via choline pathway in Brucella melitensis biotype 1 (strain ATCC 23456 / CCUG 17765 / NCTC 10094 / 16M)

Class: Amine and polyamine biosynthesis

Regulator: HTH-type transcriptional regulator BetI, gene betI (BMEI1379), UniProt Q8YFY3
  Function: Repressor involved in the biosynthesis of the osmoprotectant glycine betaine. It represses transcription of the choline transporter BetT and the genes of BetAB involved in the synthesis of glycine betaine (By similarity).

Sub-pathway: betaine aldehyde from choline (cytochrome c reductase route)
Step 1 of 1: Oxygen-dependent choline dehydrogenase, gene betA (BMEI1380), UniProt Q8YFY2, EC 1.1.99.1, 1.2.1.8
  choline + A = betaine aldehyde + AH2 [RHEA:17433]
  betaine aldehyde + NAD(+) + H2O = glycine betaine + NADH + 2 H(+) [RHEA:15305]
  Cofactors: FAD
  Evidence for the pathway: by sequence model

Sub-pathway: betaine from betaine aldehyde
Step 1 of 1: Betaine aldehyde dehydrogenase, gene betB (BMEI1382), UniProt Q8YFY0, EC 1.2.1.8
  betaine aldehyde + NAD(+) + H2O => glycine betaine + NADH + 2 H(+) [RHEA:15305]
  Cofactors: K(+)
  Evidence for the pathway: by sequence model
